delta7-dafachronic acid
Strongyloides stercoralis, Comparative Toxicogenomics Database, MeSH C533798

Effects on cell and tissue processes:
- delta7-dafachronic acid results in increased negative regulation of dauer larval development, in Tissues (PMID 26727267)
- delta7-dafachronic acid inhibits the reaction [Ketoconazole results in increased positive regulation of dauer larval development], in Tissues (PMID 26727267)
